# acetoin utilization protein AcuA
KEGG ortholog K04766
Symbol: acuA
EC: 2.3.1.-

Functional classification
* KEGG Orthology (KO) > Not Included in Pathway or Brite > Unclassified: metabolism > Enzymes with EC numbers

Genes in model organisms
* Bacillus subtilis subsp. subtilis 168: acuA

References
* Grundy FJ et al. Identification of genes involved in utilization of acetate and acetoin in Bacillus subtilis. Mol Microbiol 10:259-71 (1993) PMID:7934817
